L-2-Amino-4-(hydroxymethylphosphinyl)butanoate (cpd02834) in ModelSEED biochemistry

formula C5H11NO4P, charge -1, mass 181.0; SMILES CP(=O)([O-])CC[C@H]([NH3+])C(=O)[O-]; InChIKey IAJOBQBIJHVGMQ-BYPYZUCNSA-M

Synonyms: (S)-2-amino-4-(hydroxymethylphosphinyl)butyric acid; (S)-4-[hydroxy(methyl)phosphinyl]-2-aminobutyric acid; (S)-phosphinothricin; DL-phosphinothricin; L-glufosinate; L-phophinothricin; L-phosphinothricin; glufosinate

KEGG C04650; MetaCyc L-PHOSPHINOTHRICIN

Formed in:
- H2O + N-Acetylphinothricin <=> Acetate + L-2-Amino-4-(hydroxymethylphosphinyl)butanoate (rxn15831)
Consumed in:
- Acetyl-CoA + L-2-Amino-4-(hydroxymethylphosphinyl)butanoate <=> CoA + H+ + N-Acetylphinothricin (rxn15875, EC 2.3.1.183)